One subsystem of iECSP_1301, a genome-scale metabolic model of Escherichia coli O157:H7 str. TW14359: 15 reactions and 14 genes.

1. Octadecenoate transport via proton symport
   H+ [periplasm] + Octadecenoate (n-C18:1) [periplasm] -> H+ [cytosol] + Octadecenoate (n-C18:1) [cytosol]
   Genes: vacJ [ECSP_3220]
   MetaNetX MNXR102143

2. Glycine betaine transport via proton symport (periplasm)
   Glycine betaine [periplasm] + H+ [periplasm] <-> Glycine betaine [cytosol] + H+ [cytosol]
   Genes: proP [ECSP_5210]
   MetaNetX MNXR100315

3. Tricarballylate transport into periplasm
   Tricarballylate [extracellular space] -> Tricarballylate [periplasm]
   MetaNetX MNXR104738

4. L-leucine transport in via sodium symport
   L-Leucine [periplasm] + Sodium [periplasm] <-> L-Leucine [cytosol] + Sodium [cytosol]
   Genes: brnQ [ECSP_0465]
   Rhea 29264, 29263; MetaNetX MNXR101056

5. Hexadecanoate transport via proton symport
   H+ [periplasm] + Hexadecanoate (n-C16:0) [periplasm] -> H+ [cytosol] + Hexadecanoate (n-C16:0) [cytosol]
   Genes: fadL [ECSP_3218]
   MetaNetX MNXR100583

6. 1-deoxy-d-xyluose transport
   1-deoxy-D-xylulose [extracellular space] <-> 1-deoxy-D-xylulose [periplasm]
   Genes: phoE [ECSP_0275] or ompN or ompC [ECSP_3094]
   Rhea 28449, 28448; MetaNetX MNXR97833

7. Chitobiose transport via PTS
   Chitobiose [periplasm] + Phosphoenolpyruvate [cytosol] -> Chitobiose-6-phosphate [cytosol] + Pyruvate [cytosol]
   Genes: chbA [ECSP_2304] and chbB [ECSP_2306] and chbC [ECSP_2305] and ptsH [ECSP_3363] and ptsI [ECSP_3364]
   MetaNetX MNXR96715 Closed in the default model.

8. Nicotinamide riboside transport
   N Ribosylnicotinamide [periplasm] -> N Ribosylnicotinamide [cytosol]
   Genes: pnuC [ECSP_0803]
   Rhea 33166, 33165; MetaNetX MNXR104059

9. Octadecanoate transport via proton symport
   H+ [periplasm] + Octadecanoate (n-C18:0) [periplasm] -> H+ [cytosol] + Octadecanoate (n-C18:0) [cytosol]
   Genes: vacJ [ECSP_3220]
   MetaNetX MNXR102142

10. L-gulonate transport
   L-gulonate [extracellular space] <-> L-gulonate [periplasm]
   Genes: phoE [ECSP_0275] or ompN or ompC [ECSP_3094]
   MetaNetX MNXR100474

11. Tetradecanoate transport via proton symport
   H+ [periplasm] + Tetradecanoate (n-C14:0) [periplasm] -> H+ [cytosol] + Tetradecanoate (n-C14:0) [cytosol]
   Genes: yfdC [ECSP_3221]
   MetaNetX MNXR104971

12. Dodecanoate transport via proton symport
   Dodecanoate (n-C12:0) [periplasm] + H+ [periplasm] -> Dodecanoate (n-C12:0) [cytosol] + H+ [cytosol]
   Genes: yfdC [ECSP_3221]
   MetaNetX MNXR97210

13. Myo-inositol transport
   H+ [periplasm] + Myo-Inositol [periplasm] -> H+ [cytosol] + Myo-Inositol [cytosol]
   MetaNetX MNXR100841

14. Inositol transport in via proton symport
   H+ [extracellular space] + Myo-Inositol [extracellular space] <-> H+ [cytosol] + Myo-Inositol [cytosol]
   MetaNetX MNXR100841

15. 4-hydroxy-L-threonine transport
   4-Hydroxy-L-threonine [extracellular space] <-> 4-Hydroxy-L-threonine [periplasm]
   Genes: phoE [ECSP_0275] or ompN or ompC [ECSP_3094]
   MetaNetX MNXR95025

Genes: vacJ, proP, brnQ, fadL, phoE, ompN, ompC, chbA, chbB, chbC, ptsH, ptsI, pnuC, yfdC

Subsystem: Transport